Reaction: 1-tetradecanoyl-sn-glycero-3-phosphoethanolamine [side 1] = 1-tetradecanoyl-sn-glycero-3-phosphoethanolamine [side 2]
Mass and charge balanced. Transport between compartments.
Compounds:
- 1-tetradecanoyl-sn-glycero-3-phosphoethanolamine (MNXM1369092; chebi:84299), C19H40NO7P, charge 0, SMILES CCCCCCCCCCCCCC(=O)OC[C@@H](O)COP(=O)([O-])OCC[NH3+]

The same reaction in each source database:
- BiGG: 1-Myristoylglycerophosphoethanolamine (C14:0 Pe) [model boundary] = 1-Myristoylglycerophosphoethanolamine (C14:0 Pe) [extracellular]
- BiGG: 1-Myristoylglycerophosphoethanolamine (C14:0 Pe) [cytosol] = 1-Myristoylglycerophosphoethanolamine (C14:0 Pe) [extracellular]
- VMH: 1-Myristoylglycerophosphoethanolamine (C14:0 Pe) [extracellular] => 1-Myristoylglycerophosphoethanolamine (C14:0 Pe) [cytosol]

Names: Exchange of 1-Myristoylglycerophosphoethanolamine (C14:0 Pe); Transport of 1-Myristoylglycerophosphoethanolamine (C14:0 Pe), Vescicular

Source identifiers: BiGG EX_pe14_hs_e, BiGG PE14_HSt1e, VMH PE14_HSt1e
MetaNetX MNXR156995
